TMSB4XP6: innate immunity interactions
Curated in InnateDB. Organism: Homo sapiens.

ALAS1 interacts with TMSB4XP6 (physical association). two hybrid, PMID 25416956